Organism: Desulfitobacterium hafniense (strain Y51)

Regulator: Arginine repressor, gene argR (DSY2344), UniProt Q24V09
  Location: Cytoplasm
  Function: Regulates arginine biosynthesis genes.

Sub-pathway: L-arginine from L-ornithine and carbamoyl phosphate
Step 2 of 3: Argininosuccinate synthase, gene argG (DSY0785), UniProt Q24ZG8, EC 6.3.4.5
  L-citrulline + L-aspartate + ATP = 2-(N(omega)-L-arginino)succinate + AMP + diphosphate + H(+) [RHEA:10932]
  Location: Cytoplasm
  Evidence for the pathway: by sequence model
Step 3 of 3: Argininosuccinate lyase, gene argH (DSY0786), UniProt Q24ZG7, EC 4.3.2.1
  2-(N(omega)-L-arginino)succinate = fumarate + L-arginine [RHEA:24020]
  Location: Cytoplasm
  Evidence for the pathway: by sequence model

Sub-pathway: N(2)-acetyl-L-ornithine from L-glutamate
Step 2 of 4: Acetylglutamate kinase, gene argB (DSY0762), UniProt Q24ZJ1, EC 2.7.2.8
  N-acetyl-L-glutamate + ATP = N-acetyl-L-glutamyl 5-phosphate + ADP [RHEA:14629]
  Location: Cytoplasm
  Evidence for the pathway: by sequence model

Pathway: L-arginine biosynthesis (amino-acid biosynthesis) in Desulfitobacterium hafniense (strain Y51).
